MNXR144870: murein polymerizing transglycosylase

Reaction: 2 di-trans,octa-cis-undecaprenyl diphosphate [side 1] + peptidoglycan dimer with pentapeptide stems (meso-diaminopimelate containing) [side 1] = 2 di-trans,octa-cis-undecaprenyl diphospho-[N-acetyl-alpha-D-glucosaminyl-(1->4)]-N-acetyl-alpha-D-muramoyl-L-alanyl-D-glutamyl-meso-2,6-diaminopimeloyl-D-alanyl-D-alanine [side 2]
Not balanced or not checked. Transport between compartments.

The same reaction in each source database:
- ModelSEED rxn13645 (murein polymerizing transglycosylase; MPTG): 2 Undecaprenyl-diphospho-N-acetylmuramoyl--N-acetylglucosamine-L-ala-D-glu-meso-2-6-diaminopimeloyl-D-ala-D-ala [inside] = 2 Bactoprenyl diphosphate [outside] + two linked disacharide pentapeptide murein units (uncrosslinked, middle of chain) [outside]
